A compound

Properties:
Formula: C15H10O5
Exact mass: 270.0528
Mol weight: 270.24

Classification:
Lipids > PK  Polyketides > PK12 Flavonoids > PK1205 Isoflavonoids
Phytochemical compounds > Flavonoids > Isoflavonoids > Isoflavones

This compound is 3',4',7-Trihydroxyisoflavone.
KEGG compound C14313

Cross-references:
CAS: 485-63-2
PubChem: 17395313
LIPIDMAPS: LMPK12050055
KNApSAcK: C00009384
PDB-CCD: 47X[PDBj]
NIKKAJI: J91.438J
